Organism: Mus musculus
Source: DIANA-TarBase (part 1 of 2)

Targets supported by HITS-CLIP (2455):
0610030E20Rik, 1110002E22Rik, 1700066M21Rik, 2610528J11Rik, 2900026A02Rik, 3110001I22Rik, A130010J15Rik, A1cf, Aak1, Aass, Abat, Abca1, Abca2, Abca5, Abca6, Abcb7, Abcc1, Abcc10, Abcc3, Abcg1, Abcg2, Abhd10, Abhd13, Abhd14b, Abhd17b,
Abhd2, Abhd5, Abl2, Abraxas2, Abtb1, Acaa1b, Acad11, Acadsb, Acap2, Acbd3, Acer3, Aco1, Acox2, Acsf2, Acsl1, Acsl5, Acsm1, Acsm5, Acvr1b, Acvr2a, Adamts16, Adamts4, Adamts5, Adamtsl3, Adarb1,
Adcy7, Add3, Adgra3, Adgre5, Adgrg1, Adgrg6, Adh4, Adk, Adnp2, Ado, Adora1, Adora2b, Adpgk, Adprm, Adrb2, Adtrp, Aebp2, Afap1l2, Aff1, Aftph, Agfg2, Aggf1, Agl, Ago1, Ago3,
Agpat3, Agt, Agxt2, Ahctf1, Ahdc1, Ahi1, Ahnak2, Ahr, Ahsg, AI182371, AI464131, AI597479, Akap1, Akap10, Akap13, Akap5, Akip1, Akr1c14, Alb, Aldh16a1, Aldh1a1, Aldh1a7, Aldh1l1, Aldh1l2, Aldh3a2,
Aldh6a1, Aldh7a1, Aldh8a1, Aldob, Aldoc, Alg11, Alg3, Alg9, Alox5, Als2, Alyref2, Ambra1, Amer1, Ammecr1, Ammecr1l, Ampd3, Amy1, Anapc11, Anapc7, Angpt1, Ankhd1, Ankib1, Ankle2, Ankrd27, Ankrd52,
Anks1, Anxa8, Ap3s2, Apaf1, Apba3, Apbb3, Apex2, Apoa1, Apoa2, Apob, Apoh, Apon, Apool, Appl1, Aqp1, Aqp11, Aqp5, Aqp9, Arel1, Arfgef2, Arhgap11a, Arhgap19, Arhgap42, Arhgap45, Arhgef1,
Arhgef10, Arhgef10l, Arhgef12, Arhgef19, Arhgef3, Arhgef5, Arid1a, Arid1b, Arid2, Arid3a, Arid3b, Arid4a, Arid4b, Arid5b, Ark2n, Arl10, Arl15, Arl4a, Arl4c, Arl5a, Arl5b, Armc1, Arpin, Arpp21, Arrdc3,
Arrdc4, Asb5, Asb7, Asb8, Ascc2, Ascc3, Asf1b, Asgr1, Asgr2, Ash1l, Asl, Aspa, Aspdh, Atad2b, Ate1, Atf6, Atf7, Atf7ip, Atg13, Atg14, Atg2a, Atg2b, Atg3, Atg4c, Atg7,
Atg9a, Atm, Atmin, Atosa, Atp11b, Atp11c, Atp13a1, Atp2b4, Atp6v0a2, Atp6v0e, Atp7a, Atp7b, Atp8b1, Atr, Atrn, Atxn1, Atxn1l, Atxn3, Atxn7, Avl9, Azgp1, B4galt5, B4galt6, B4galt7, Babam2,
Bacc1, Bach2, Baz1a, Baz2a, Bbc3, Bbs10, Bbs9, Bbx, BC005561, BC052040, Bcar3, Bcat2, Bche, Bckdhb, Bcl2l11, Bcl7a, Bcl9, Bcr, Bdp1, Bhlhe40, Bhlhe41, Bicc1, Bicd2, Bicra, Bid,
Birc2, Bkgd, Bloc1s6, Bltp3a, Bltp3b, Blzf1, Bmal1, Bmf, Bmp2k, Bmper, Bod1l, Bptf, Braf, Brap, Brd10, Brd7, Bri3bp, Brpf3, Brwd3, Btaf1, Btbd7, Btg1, Btg2, Bysl, C130074G19Rik,
C1galt1, C1galt1c1, C1qa, C1qtnf3, C2, C2cd2, C2cd2l, C3, C4b, C8b, C9orf72, Cacna1s, Cacnb1, Cacng1, Cacul1, Cad, Camk2a, Camta2, Cand2, Cant1, Cap2, Capn5, Capn8, Card10, Caskin2,
Casp6, Castor2, Casz1, Cav3, Cavin4, Cbfa2t2, Cbfa2t3, Cbs, Cbx2, Ccar2, Ccdc117, Ccdc181, Ccdc191, Ccdc43, Ccdc6, Ccdc71, Ccdc88c, Ccn4, Ccnc, Ccnd1, Ccnd2, Ccne2, Ccnf, Ccnk, Ccnl1,
Ccnt1, Ccnt2, Ccr5, Cd2ap, Cdan1, Cdc14a, Cdc25a, Cdc37l1, Cdc42bpg, Cdc50b, Cdc73, Cdca7l, Cdh13, Cdh15, Cdk12, Cdk14, Cdk18, Cdk19, Cdk6, Cdo1, Ceacam1, Cebpa, Cebpg, Cebpz, Cecr2,
Celf1, Celf2, Cemip2, Cenpe, Cenpf, Cenpi, Cep104, Cep162, Cep170b, Cep350, Cep68, Cep85l, Cercam, Cerk, Cert1, Ces1b, Ces1c, Ces1d, Ces1f, Ces2a, Ces3a, Ces3b, Cfap97, Cfi, Cgas,
Cgnl1, Chd1, Chd2, Chd6, Chd7, Chdh, Chic2, Chkb, Chmp1b2, Chpt1, Chrnb1, Chrnd, Chrng, Chst15, Chst3, Chsy1, Chuk, Cib1, Cideb, Cipc, Clcn2, Cldn1, Cldn12, Clk2, Clk3,
Clmn, Cln8, Clock, Cluh, Cmklr1, Cmtm4, Cmtm8, Cmtr1, Cmtr2, Cnksr3, Cnot3, Cnot4, Cnot6l, Cnst, Cntrl, Coa5, Cobll1, Coil, Col25a1, Copg2, Cp, Cpb2, Cpeb1, Cpeb2, Cpeb3,
Cplane1, Cpn2, Cpped1, Cps1, Cramp1, Crat, Creb1, Creb3l2, Creb3l3, Crebbp, Crebl2, Crebrf, Crebzf, Creg1, Crot, Cry2, Cryz, Cspg4, Csrnp1, Csrp3, Cstf2, Cstf2t, Cstf3, Ctdspl2, Ctns,
Ctsc, Ctss, Cttnbp2nl, Ctxnd1, Cul5, Cux1, Cxadr, Cxcl2, Cxxc5, Cyb561d1, Cybc1, Cyfip1, Cyld, Cyp1a2, Cyp27a1, Cyp2c29, Cyp2c68, Cyp2e1, Cyp2j5, Cyp2u1, Cyp39a1, Cyp4a10, Cyp4a14, Cyp4f13, Cyp7a1,
Cyp8b1, D5Ertd579e, Daam2, Dapk2, Dbr1, Dbt, Dcaf1, Dcaf10, Dcaf11, Dcaf13, Dcaf17, Dchs1, Dcp1a, Dcp2, Dcun1d2, Ddi2, Ddx18, Ddx39a, Ddx46, Decr1, Decr2, Defb41, Dennd10, Dennd1b, Dennd4a,
Dennd4c, Dennd5b, Dennd6a, Depdc1b, Deptor, Desi2, Dgat2, Dgkd, Dgkh, Dhrs3, Dhrs7b, Dhx32, Dhx33, Dhx36, Dhx37, Diaph1, Diaph2, Dido1, Dip2b, Dipk2a, Dis3l, Dlc1, Dmpk, Dmxl1, Dnaaf10,
Dnaja3, Dnajb14, Dnajb4, Dnajb9, Dnajc1, Dnajc11, Dnajc16, Dnajc3, Dnal1, Dnmbp, Dnmt3a, Dock10, Dock5, Dock6, Dohh, Dolk, Dolpp1, Dop1b, Dot1l, Dpagt1, Dpm1, Dpp9, Dpy19l1, Dpy19l4, Dpyd,
Dpys, Dr1, Drp2, Dse, Dsg2, Dstyk, Dtl, Dtna, Dtx4, Dusp11, Dusp16, Dusp2, Dusp22, Dusp5, Dusp7, Dym, Dyrk1a, Dyrk2, E130308A19Rik, E2f5, E2f8, Eaf1, Ebag9, Ebna1bp2, Ecd,
Echdc1, Eda2r, Edc3, Edem1, Edem2, Edem3, Edn1, Edrf1, Eea1, Eefsec, Efnb1, Egfr, Egr3, Ehbp1l1, Ehd3, Ehmt1, Eif1ax, Eif2ak1, Eif2b4, Eif2d, Elavl1, Elf1, Elf2, Elf4, Elk1,
Elk4, Ell, Elmod2, Eln, Emc1, Emc6, Emc7, Eml6, Eng, Enoph1, Enox2, Entpd5, Entpd6, Entpd7, Eogt, Ep400, Epas1, Epb41, Epb41l4b, Epb41l5, Epc1, Epg5, Epha2, Epha4, Ephb2,
Ephb6, Ephx2, Erbb3, Ercc2, Ercc5, Erf, Erlin1, Erlin2, Ern1, Ero1a, Esf1, Esrp2, Etfdh, Etnk2, Etnppl, Ets1, Etv3, Evi5, Exoc2, Exoc6, Exoc6b, Extl2, Eya3, Eya4, Ezr,
F13b, F9, Fads6, Faf1, Fah, Fam107a, Fam117b, Fam124a, Fam133b, Fam135a, Fam13c, Fam168a, Fam20a, Fam20b, Fam219b, Fam222b, Fam53b, Fam76b, Fam8a1, Fam98a, Farsa, Fat1, Fbxl14, Fbxl20, Fbxl3,
Fbxo3, Fbxo30, Fbxo34, Fbxo42, Fbxw7, Fcgr2b, Fcho2, Fdx1, Fech, Fem1c, Ferry3, Fez2, Fgb, Fgd6, Fgfr1op2, Fgfr2, Fgfr3, Fgg, Fggy, Fhip1a, Fhip2a, Filip1, Fitm2, Fiz1, Fjx1,
Fkbp15, Fktn, Flrt2, Flvcr1, Fmn1, Fmo2, Fmo5, Fn3krp, Fnbp4, Fndc1, Fndc3a, Fnip1, Fnip2, Fos, Foxc1, Foxf2, Foxj2, Foxj3, Foxk1, Foxo1, Foxo3, Foxp1, Foxq1, Fpgs, Fpgt,
Frmpd1, Frrs1, Frs2, Fst, Fundc1, Furin, Fzd5, Fzd6, Fzd7, G2e3, Gabpa, Gale, Galnt2, Galnt7, Galt, Gamt, Gan, Garre1, Gas2l1, Gas6, Gata3, Gatad2b, Gatd1, Gba2, Gbp7,
Gc, Gcc2, Gch1, Gck, Gckr, Gclc, Gcnt2, Gcnt4, Gdap2, Gemin5, Gfi1, Gfm1, Gfm2, Gga3, Ggact, Gins1, Gjb2, Gjb3, Gjc1, Gk, Glcci1, Glce, Gldc, Gli3, Glis2,
Glt28d2, Glul, Glyctk, Gm20503, Gm20547, Gm28043, Gm37240, Gm43738, Gm49380, Gm49394, Gm4952, Gm49804, Gmcl1, Gmeb2, Gna13, Gnb1l, Gne, Gnmt, Gnpnat1, Golga1, Golga3, Golga5, Golgb1, Gon4l, Gpalpp1,
Gpam, Gpatch2, Gpatch8, Gpbp1l1, Gpd1, Gpd1l, Gphr, Gpld1, Gpn3, Gpr107, Gpr137, Gpr137b, Gpr146, Gpr157, Gpr63, Gprasp3, Gprc5b, Gprc5c, Gprin3, Gramd1b, Gramd2b, Gramd4, Grhpr, Grpel1, Grtp1,
Gse1, Gss, Gsta3, Gstk1, Gstz1, Gtf2e1, Gtf2h4, Gtf3c2, Gtf3c3, Gtf3c4, Gtpbp2, Gtpbp4, Gucd1, Gulo, Gvin1, Gxylt1, Gys1, Gys2, Gzf1, Gzmb, H1f3, H2-Eb1, H2-Q10, H2-T23, H2ac7,
H2bc3, H4c14, H6pd, Habp4, Hacl1, Hadhb, Hao1, Hapstr1, Haus3, Hc, Hcar2, Hcfc2, Hdac4, Hdhd2, Heatr1, Heatr5a, Heatr5b, Hectd3, Heg1, Helz, Helz2, Hexim1, Hgd, Hgs, Hibadh,
Hic2, Hid1, Hif1an, Hinfp, Hipk1, Hipk2, Hira, Hivep2, Hjv, Hk2, Hmbs, Hmg20a, Hmgcs2, Hmgxb3, Hnf4a, Hnrnpll, Homer1, Hook3, Hoxa1, Hoxa10, Hoxa11, Hoxc10, Hoxc11, Hoxc5, Hoxc8,
Hr, Hrc, Hrg, Hs2st1, Hsd17b13, Hsd3b3, Hsdl2, Hsf2, Hspa13, Htatsf1, Htt, Hvcn1, Hyal2, Hycc1, Hycc2, Hypk, Ibtk, Icmt, Id1, Ide, Iffo2, Ifngr2, Ift52, Ift70b, Igdcc4,
Igf1, Igf1r, Igfbp1, Igfbp7, Igfn1, Igsf10, Igsf8, Ikbke, Ikzf5, Il11ra1, Il15ra, Il17ra, Il17rb, Il1b, Il1r1, Il2rb, Il6ra, Ilrun, Immp2l, Impa1, Inava, Ing4, Ing5, Inhbb, Inhca,
Inmt, Ino80, Ino80d, Inpp4b, Insig2, Insr, Ints1, Ints12, Ints14, Ints2, Ints6, Ints7, Ints8, Ip6k3, Ipo11, Ipp, Ippk, Iqcb1, Iqcc, Iqgap2, Iqsec1, Iqsec2, Irak2, Irf2, Irf2bp2,
Irgq, Irs1, Irs2, Irx3, Itch, Itgb3, Itgb6, Itih1, Itih3, Itpk1, Itpkb, Itpkc, Itpr1, Itprid2, Itprip, Itpripl2, Itsn2, Iws1, Jade1, Jade3, Jam2, Jam3, Jcad, Jph1, Jrkl,
Jun, Kansl1, Kat2b, Kat5, Kat6a, Katnal1, Katnbl1, Kbtbd11, Kcmf1, Kcnj2, Kcnk5, Kcnn2, Kcnn4, Kctd13, Kctd2, Kdm3a, Kdm4c, Kdm5a, Kdm6a, Kdm6b, Kdm7a, Kdsr, Khk, Khnyn, Kif13a,
Kif16b, Kif20b, Kif21b, Kif24, Kit, Klf10, Klf13, Klf15, Klf4, Klf5, Klf9, Klhdc7a, Klhdc8a, Klhl28, Klhl3, Klhl30, Klhl31, Klhl41, Klhl5, Kmo, Kmt2a, Kmt2b, Kmt2c, Kmt2d, Kmt2e,
Kmt5b, Knop1, Kpna4, Krit1, Krt10, Krt80, Ksr1, Kyat1, Kyat3, Kynu, L2hgdh, L3mbtl2, Lactb2, Lad1, Lama5, Large1, Larp4, Lats1, Lats2, Lbp, Lbr, Lcat, Lcor, Lcorl, Lcp2,
Ldaf1, Ldah, Ldb3, Ldhd, Ldlrad3, Ldlrad4, Lect2, Lef1, Lemd3, Leng8, Letm1, Lfng, Lgr4, Lhfpl2, Lig3, Lims2, Lipg, Lipt1, Lmbr1l, Lmbrd1, Lmf1, Lmln, Lmo7, Lmod3, Lmtk2,
Lnx2, Lonrf1, Lpar4, Lpin1, Lpin2, Lpl, Lpp, Lrch1, Lrch2, Lrch4, Lrif1, Lrig3, Lrp10, Lrp4, Lrp5, Lrrc3, Lrrc32, Lrrc8a, Lrrc8b, Lrrc8c, Lrrk1, Lsm6, Ltn1, Luzp1, Lvrn,
Ly6d, Lyst, Macir, Mad2l1, Mafg, Mafk, Magi3, Magt1, Maml1, Maml2, Man1a, Man1a2, Man1c1, Man2a2, Maob, Map2k7, Map3k1, Map3k14, Map3k2, Map3k20, Map3k5, Map4k5, Map7, Mapk1ip1l, Marco,
Marf1, Mark2, Mars1, Mast4, Mat1a, Mau2, Mavs, Mbd6, Mbl1, Mboat7, Mbtd1, Mbtps2, Mccc1, Mcm3ap, Mcu, Mdfic, Mdn1, Mecom, Mecp2, Med1, Med12, Med13, Med13l, Med14, Med16,
Med17, Med25, Med4, Mef2d, Megf10, Megf9, Meis2, Melk, Mesd, Met, Metap1, Mettl3, Mex3d, Mfap3, Mfhas1, Mfsd11, Mfsd12, Mfsd2a, Mgam, Mgat2, Mgat5, Mgll, Mia2, Mical1, Mical2,
Mical3, Mideas, Mief1, Mier3, Mif4gd, Mims1, Mindy1, Mindy2, Minpp1, Mis18a, Mknk1, Mlh1, Mllt10, Mllt6, Mlxipl, Mms19, Mmut, Mn1, Mnt, Mob2, Mocos, Mon1b, Mon2, Morc2a, Morc3,
Mosmo, Mospd2, Mpdz, Mphosph9, Mpi, Mpv17l, Mpzl2, Mras, Mreg, Mrgprf, Mrpl37, Mrpl4, Mrps22, Mrps27, Mrps30, Mrps31, Mrs2, Mrtfa, Mrtfb, Msantd4, Msi2, Msl2, Mst1, Mtf1, Mtf2,
Mtfr1l, Mtmr1, Mtmr10, Mtmr12, Mto1, Mtor, Mtss1, Mtss2, Mttp, Mtx1, Mug1, Mug5, Musk, Mvp, Mxd1, Mxd4, Myb, Mybph, Myf5, Myh3, Myh7, Myl6b, Mylip, Mylk, Mylk4,
Mylpf, Mymk, Mynn, Myo10, Myo18a, Myo19, Myo1e, Myo5b, Myod1, Myom2, Myrf, N4bp1, N4bp2, Naa25, Naa60, Nacc2, Nadk, Nags, Naif1, Napg, Narf, Nat8f2, Natd1, Nav2, Nbea,
Nbeal1, Nbl1, Ncapg, Nceh1, Nckap5l, Ncoa1, Ncoa2, Ncoa3, Ncoa5, Ncoa6, Ncor2, Ndrg2, Ndufaf4, Neb, Nectin1, Nectin2, Nectin3, Nek1, Nek6, Nek7, Nelfa, Nemp1, Nfat5, Nfatc2ip, Nfia,
Nfib, Nfkbib, Nfs1, Nfya, Ngef, Ngly1, Nherf1, Nhlrc3, Nhs, Nhsl3, Nin, Nit1, Nkapd1, Nkiras2, Nkrf, Nlrc5, Nlrp6, Nnmt, Noc4l, Nod1, Nol10, Nol9, Nom1, Nosip, Notch1,
Notch3, Npat, Npnt, Npr2, Nqo2, Nr0b2, Nr1d1, Nr1d2, Nr2f6, Nr4a1, Nr6a1, Nrap, Nrde2, Nsrp1, Nsun4, Nt5dc3, Nuak1, Nudt19, Nudt2, Nudt5, Nudt7, Numb, Nup133, Nup214, Nup98,
Nvl, Obscn, Obsl1, Oga, Ogfod1, Orc5, Osbpl11, Osbpl1a, Osbpl3, Osgin1, Osgin2, Osm, Ostm1, Otc, Otud1, Otud4, Otud5, Otud7b, Oxa1l, Oxsr1, P2rx4, P2ry10, P2ry2, P4ha2, Pabir1,
Pafah2, Pak2, Pakap, Pald1, Pals1, Pan2, Pan3, Pank1, Pank2, Paqr9, Parg, Parn, Patl1, Patz1, Paxbp1, Pbld1, Pbld2, Pbx3, Pcbd1, Pccb, Pcdh1, Pcdh19, Pcdhb22, Pcdhga12, Pcgf3,
Pcgf6, Pck1, Pcnx1, Pcnx3, Pcsk7, Pdcd11, Pdcd4, Pdcl, Pde1b, Pde3a, Pde4b, Pde4d, Pde5a, Pdgfb, Pdhx, Pdk1, Pdk2, Pdlim4, Pdp1, Pdp2, Pds5b, Pdxk, Pdzd8, Pdzk1, Pdzrn3,
Peak1, Peli2, Pelp1, Per1, Per3, Perp, Pex11b, Pex12, Pex16, Pex2, Pgap1, Pggt1b, Pgs1, Phaf1, Phc3, Phf20l1, Phf6, Phf8, Phkb, Phlda1, Phospho1, Phrf1, Phtf2, Phyhd1, Pias1,
Pias4, Pigc, Pigm, Pign, Pigq, Pik3c2a, Pik3ca, Pik3ip1, Pik3r1, Pikfyve, Pim1, Pim3, Pip4p2, Pipox, Pisd, Pitx2, Pkd1, Pknox2, Pkp1, Pkp4, Pla1a, Pla2g6, Plagl2, Plau, Plce1,
Plcxd2, Pld1, Plek, Plekha2, Plekha8, Plekhf2, Plekhh1, Plekhm1, Plg, Plod2, Plpbp, Plpp3, Plpp5, Plpp7, Plxna2, Plxnb1, Plxnd1, Pm20d1, Pmaip1, Pmm2, Pmpcb, Pnma8b, Pno1, Pnp, Pogk,
Pogz, Pold3, Pole4, Polg, Polr1a, Polr1b, Polr3c, Polr3f, Pom121, Pomk, Pomt2, Pon2, Popdc1, Pou2f1, Ppara, Pparg, Ppargc1b, Ppfia1, Pphln1, Ppif, Ppil4, Ppm1f, Ppm1k, Ppp1r15b, Ppp1r3c,
Ppp1r9b, Ppp2r1b, Ppp2r3a, Ppp4r3a, Ppp4r3b, Pprc1, Ppt2, Pptc7, Prdm11, Prdm2, Prdm4, Prelp, Prep, Prex1, Prickle3, Prkaa1, Prkab2, Prlr, Prmt2ip, Prmt7, Proc, Prorsd1, Pros1, Proser1, Proser3,
Prpf39, Prpf4b, Prr14l, Prrc1, Prss8, Prtg, Psen2, Psme2b, Psme3ip1, Psmf1, Psmg1, Pstk, Pstpip2, Ptcd3, Ptch1, Ptdss1, Pter, Ptges2, Ptgs2, Ptpn14, Ptpn21, Ptpn4, Ptprb, Pura, Pvr,
Pwwp2a, Pxylp1, Pygl, Qki, Qser1, Qtrt2, Rab11fip1, Rab11fip5, Rab21, Rab22a, Rab27b, Rab32, Rab38, Rab3gap1, Rab3gap2, Rab8b, Rabepk, Rabggta, Rac2, Rad51, Rad54l2, Rai1, Ralbp1, Ralgapa2, Ralgps2,
Ranbp9, Rap1gap2, Rap2b, Rap2c, Rapgef2, Rara, Rarres2, Rars2, Rasa2, Rasa3, Rasgrp1, Rasgrp3, Rasl11b, Rassf3, Rassf5, Rassf8, Raver1, Rb1, Rbbp6, Rbl1, Rbl2, Rbm12b2, Rbm14, Rbm15b, Rbm20,
Rbm24, Rbm26, Rbm33, Rbm41, Rbm45, Rbm47, Rbm7, Rbms3, Rbmx, Rbp4, Rbpms2, Rc3h1, Rcbtb1, Rcbtb2, Rchy1, Rcor1, Rdh5, Rdh7, Reck, Rel, Reln, Relt, Rem1, Resf1, Rest,
Retreg1, Retsat, Rexo1, Rffl, Rfx1, Rfx3, Rfx7, Rgl2, Rgma, Rgn, Rgp1, Rgs12, Rhbdd1, Rhbdd2, Rhbdf1, Rhno1, Rhobtb1, Rhobtb2, Rhobtb3, Ric1, Rictor, Rida, Rif1, Rin3, Rint1,
Ripk1, Rlf, Rmnd5a, Rnf103, Rnf111, Rnf115, Rnf13, Rnf138, Rnf139, Rnf141, Rnf144b, Rnf145, Rnf150, Rnf167, Rnf168, Rnf169, Rnf185, Rnf19a, Rnf216, Rnf217, Rnf44, Rngtt, Rnmt, Rnpep, Rnpepl1,
Ro60, Robo1, Rock1, Rock2, Rora, Rpap1, Rpgrip1l, Rpp14, Rprd1a, Rprd1b, Rprd2, Rps19bp1, Rps6kb1, Rptor, Rrad, Rras2, Rreb1, Rrp12, Rrp8, Rsbn1l, Rsf1, Rslcan18, Rspry1, Rsrc1, Rtp3,
Runx2, Rusc2, Rwdd4a, Ryr1, Ryr3, S100a16, S1pr1, Sack1h, Sacs, Safb2, Sall1, Samd4, Samtor, Sap30, Sardh, Sart1, Sash1, Satb1, Satb2, Scaf4, Scamp2, Scly, Scn5a, Scnn1a, Scrn2,
Scyl3, Sdad1, Sds, Sec14l2, Sec16a, Sec23ip, Sec24a, Sec24b, Secisbp2l, Sel1l, Selenoi, Selenop, Sema3a, Sema3b, Sema3e, Sema4b, Sema4c, Sema6a, Sema6d, Sema7a, Senp1, Senp2, Senp5, Senp8, Sephs1,
Sephs2, Septin8, Serinc2, Serinc5, Serpina10, Serpina1b, Serpina1c, Serpina3k, Serpina3m, Serpinb1a, Serpine1, Serpinf2, Serping1, Sertad2, Sertad3, Sertad4, Sesn2, Sesn3, Setbp1, Setd1a, Setd1b, Setd2, Setdb1, Sf3b5, Sft2d2,
Sgk1, Sgk3, Sgms2, Sh3bgrl2, Sh3bp2, Sh3d19, Sh3rf1, Shcbp1, Shroom3, Shroom4, Sidt2, Sik1, Sik2, Sike1, Sipa1l3, Sirt1, Six4, Ska2, Skap2, Skic3, Skil, Slain1, Slain2, Slc10a1, Slc10a7,
Slc11a2, Slc12a2, Slc12a6, Slc12a7, Slc16a1, Slc16a10, Slc16a12, Slc16a2, Slc16a3, Slc17a3, Slc17a5, Slc19a2, Slc20a2, Slc22a15, Slc22a23, Slc23a2, Slc24a3, Slc25a10, Slc25a13, Slc25a15, Slc25a16, Slc25a23, Slc25a27, Slc25a28, Slc25a32,
Slc25a33, Slc25a37, Slc25a46, Slc27a2, Slc27a5, Slc2a2, Slc30a1, Slc30a4, Slc30a5, Slc30a6, Slc30a7, Slc31a1, Slc31a2, Slc35a1, Slc35a5, Slc35b4, Slc35d1, Slc35d2, Slc35g1, Slc35h1, Slc38a3, Slc38a6, Slc39a13, Slc39a14, Slc39a3,
Slc39a9, Slc3a1, Slc41a1, Slc41a2, Slc45a4, Slc46a3, Slc49a3, Slc4a7, Slc5a3, Slc68a1, Slc6a12, Slc6a13, Slc6a8, Slc6a9, Slc71a2, Slc7a2, Slc7a6, Slc8b1, Slco2a1, Slco2b1, Slco5a1, Slf1, Slk, Slmap, Smad1,
Smad3, Smad5, Smad9, Smarca2, Smarcad1, Smarcd1, Smg1, Smg6, Smg9, Smim10l1, Smim12, Smoc1, Smpd2, Smtn, Smug1, Smurf1, Smurf2, Smyd5, Snapc5, Snip1, Snn, Snta1, Sntb2, Snx13, Snx14,
Snx16, Snx18, Snx19, Snx27, Snx33, Snx7, Soat1, Sobp, Socs3, Socs4, Sorbs2, Sorcs2, Sos1, Sos2, Sowahc, Sox6, Spata2, Speg, Spen, Spire1, Sppl2a, Sppl2b, Spr, Spred1, Spred2,
Sprtn, Spry1, Spty2d1, Sqor, Srcap, Srd5a1, Srd5a3, Srek1, Srek1ip1, Srfbp1, Srgap1, Srgap2, Srpx2, Srr, Srrm4, Ss18l2, Ssh1, Ssh2, Ssx2ip, St3gal1, St6galnac4, St7, Stab2, Stac2, Stag1,
Stam2, Stard13, Stard5, Stat1, Stat5b, Stbd1, Steap2, Steap4, Stil, Stim2, Sting1, Stk17b, Stk35, Stk4, Stk40, Ston2, Stradb, Strn, Stx16, Stx17, Stxbp5, Suclg1, Suclg2, Suco, Sugp1,
Sulf1, Sult1b1, Sult1d1, Suox, Supt20, Susd6, Svil, Swap70, Syne3, Synj2, Synpo2, Sypl1, Sytl2, Syvn1, Tab3, Tacc1, Tacc2, Tada2b, Taf1b, Taf2, Taf4, Taf5, Taok3, Tapt1, Tasor,
Tasor2, Tat, Tatdn2, Taz, Tbc1d1, Tbc1d10a, Tbc1d10b, Tbc1d13, Tbc1d16, Tbc1d17, Tbc1d25, Tbc1d8, Tbc1d8b, Tbccd1, Tbcel, Tbl1xr1, Tbp, Tbrg4, Tbx1, Tbx18, Tbx3, Tcaim, Tcf7l2, Tcn2, Tcp11l2,
Tdo2, Tdrd3, Tead1, Tead3, Tead4, Tent4a, Tent4b, Tent5a, Terf1, Terf2, Tet1, Tet2, Tet3, Tfam, Tfe3, Tfpi, Tfr2, Tgfb2, Tgfbr1, Tgfbr3, Tgm2, Tgoln1, Tgs1, Thap12, Thap2,
Thbd, Thnsl1, Thoc1, Thoc2, Thumpd1, Tiam1, Tiam2, Tie1, Tigd5, Timcc, Timd2, Tiparp, Tiprl, Tirap, Tjp1, Tjp2, Tlcd4, Tle3, Tln2, Tlnrd1, Tm6sf2, Tmbim1, Tmcc1, Tmed5, Tmem106b,
Tmem120a, Tmem120b, Tmem127, Tmem128, Tmem131, Tmem131l, Tmem135, Tmem161b, Tmem168, Tmem175, Tmem182, Tmem184c, Tmem185b, Tmem205, Tmem243, Tmem245, Tmem248, Tmem260, Tmem263, Tmem268, Tmem37, Tmem39a, Tmem45a, Tmem60, Tmem63a,
Tmem64, Tmem69, Tmem70, Tmem87a, Tmf1, Tmod1, Tmtc3, Tnfaip3, Tnfrsf1b, Tnfrsf22, Tnnc1, Tnnt1, Tnpo1, Tnrc6b, Tnrc6c, Tns1, Tob1, Tob2, Toe1, Togaram1, Top3a, Tor2a, Tox4, Tpcn1, Tpra1,
Tram2, Trappc11, Trib1, Trim16, Trim24, Trim26, Trim27, Trim33, Trim41, Trim55, Trim72, Trim8, Trio, Trip11, Trmo, Trmt1, Trmt10a, Trmt1l, Trmt6, Trp53inp1, Trp63, Trps1, Tsc22d2, Tshz1, Tshz3,
Tsku, Tspan12, Tspan14, Tspyl2, Tstd2, Ttc14, Ttc17, Ttc28, Ttc33, Ttc36, Ttc39b, Ttc39c, Ttc7, Ttll4, Ttll5, Ttn, Ttpa, Tubgcp2, Tubgcp3, Tut1, Tut4, Tut7, Tyrobp, Uba6, Ubac2

microRNA: mmu-miR-7a-5p
